4-(5-benzo(1,3)dioxol-5-yl-4-pyridin-2-yl-1H-imidazol-2-yl)benzamide (part 74 of 119)
Homo sapiens, Comparative Toxicogenomics Database, MeSH C459179

- [NOG protein co-treated with entinostat co-treated with dorsomorphin co-treated with 4-(5-benzo(1,3)dioxol-5-yl-4-pyridin-2-yl-1H-imidazol-2-yl)benzamide] results in decreased expression of SLC16A14 mRNA (PMID 27188386)
- [NOG protein co-treated with entinostat co-treated with dorsomorphin co-treated with 4-(5-benzo(1,3)dioxol-5-yl-4-pyridin-2-yl-1H-imidazol-2-yl)benzamide] results in decreased expression of SLC25A37 mRNA (PMID 27188386)
- [NOG protein co-treated with entinostat co-treated with dorsomorphin co-treated with 4-(5-benzo(1,3)dioxol-5-yl-4-pyridin-2-yl-1H-imidazol-2-yl)benzamide] results in decreased expression of SLC2A12 mRNA (PMID 27188386)
- [NOG protein co-treated with entinostat co-treated with dorsomorphin co-treated with 4-(5-benzo(1,3)dioxol-5-yl-4-pyridin-2-yl-1H-imidazol-2-yl)benzamide] results in decreased expression of SLC35E2A mRNA (PMID 27188386)
- [NOG protein co-treated with entinostat co-treated with dorsomorphin co-treated with 4-(5-benzo(1,3)dioxol-5-yl-4-pyridin-2-yl-1H-imidazol-2-yl)benzamide] results in decreased expression of SLC6A8 mRNA (PMID 27188386)
- [NOG protein co-treated with entinostat co-treated with dorsomorphin co-treated with 4-(5-benzo(1,3)dioxol-5-yl-4-pyridin-2-yl-1H-imidazol-2-yl)benzamide] results in decreased expression of SLC9B2 mRNA (PMID 27188386)
- [NOG protein co-treated with entinostat co-treated with dorsomorphin co-treated with 4-(5-benzo(1,3)dioxol-5-yl-4-pyridin-2-yl-1H-imidazol-2-yl)benzamide] results in decreased expression of SLITRK4 mRNA (PMID 27188386)
- [NOG protein co-treated with entinostat co-treated with dorsomorphin co-treated with 4-(5-benzo(1,3)dioxol-5-yl-4-pyridin-2-yl-1H-imidazol-2-yl)benzamide] results in decreased expression of SMAD2 mRNA (PMID 27188386)
- [NOG protein co-treated with entinostat co-treated with dorsomorphin co-treated with 4-(5-benzo(1,3)dioxol-5-yl-4-pyridin-2-yl-1H-imidazol-2-yl)benzamide] results in decreased expression of SMAD9 mRNA (PMID 27188386)
- [NOG protein co-treated with entinostat co-treated with dorsomorphin co-treated with 4-(5-benzo(1,3)dioxol-5-yl-4-pyridin-2-yl-1H-imidazol-2-yl)benzamide] results in decreased expression of SMIM11 mRNA (PMID 27188386)
- [NOG protein co-treated with entinostat co-treated with dorsomorphin co-treated with 4-(5-benzo(1,3)dioxol-5-yl-4-pyridin-2-yl-1H-imidazol-2-yl)benzamide] results in decreased expression of SMIM17 mRNA (PMID 27188386)
- [NOG protein co-treated with entinostat co-treated with dorsomorphin co-treated with 4-(5-benzo(1,3)dioxol-5-yl-4-pyridin-2-yl-1H-imidazol-2-yl)benzamide] results in decreased expression of SMOC1 mRNA (PMID 27188386)
- [NOG protein co-treated with entinostat co-treated with dorsomorphin co-treated with 4-(5-benzo(1,3)dioxol-5-yl-4-pyridin-2-yl-1H-imidazol-2-yl)benzamide] results in decreased expression of SMPD1 mRNA (PMID 27188386)
- [NOG protein co-treated with entinostat co-treated with dorsomorphin co-treated with 4-(5-benzo(1,3)dioxol-5-yl-4-pyridin-2-yl-1H-imidazol-2-yl)benzamide] results in decreased expression of SNAPC3 mRNA (PMID 27188386)
- [NOG protein co-treated with entinostat co-treated with dorsomorphin co-treated with 4-(5-benzo(1,3)dioxol-5-yl-4-pyridin-2-yl-1H-imidazol-2-yl)benzamide] results in decreased expression of SNTB2 mRNA (PMID 27188386)
- [NOG protein co-treated with entinostat co-treated with dorsomorphin co-treated with 4-(5-benzo(1,3)dioxol-5-yl-4-pyridin-2-yl-1H-imidazol-2-yl)benzamide] results in decreased expression of SOCS3 mRNA (PMID 27188386)
- [NOG protein co-treated with entinostat co-treated with dorsomorphin co-treated with 4-(5-benzo(1,3)dioxol-5-yl-4-pyridin-2-yl-1H-imidazol-2-yl)benzamide] results in decreased expression of SORCS1 mRNA (PMID 27188386)
- [NOG protein co-treated with entinostat co-treated with dorsomorphin co-treated with 4-(5-benzo(1,3)dioxol-5-yl-4-pyridin-2-yl-1H-imidazol-2-yl)benzamide] results in decreased expression of SORD mRNA (PMID 27188386)
- [NOG protein co-treated with entinostat co-treated with dorsomorphin co-treated with 4-(5-benzo(1,3)dioxol-5-yl-4-pyridin-2-yl-1H-imidazol-2-yl)benzamide] results in decreased expression of SOSTDC1 mRNA (PMID 27188386)
- [NOG protein co-treated with entinostat co-treated with dorsomorphin co-treated with 4-(5-benzo(1,3)dioxol-5-yl-4-pyridin-2-yl-1H-imidazol-2-yl)benzamide] results in decreased expression of SOX11 mRNA (PMID 27188386)
- [NOG protein co-treated with entinostat co-treated with dorsomorphin co-treated with 4-(5-benzo(1,3)dioxol-5-yl-4-pyridin-2-yl-1H-imidazol-2-yl)benzamide] results in decreased expression of SOX2-OT mRNA (PMID 27188386)
- [NOG protein co-treated with entinostat co-treated with dorsomorphin co-treated with 4-(5-benzo(1,3)dioxol-5-yl-4-pyridin-2-yl-1H-imidazol-2-yl)benzamide] results in decreased expression of SOX3 mRNA (PMID 27188386)
- [NOG protein co-treated with entinostat co-treated with dorsomorphin co-treated with 4-(5-benzo(1,3)dioxol-5-yl-4-pyridin-2-yl-1H-imidazol-2-yl)benzamide] results in decreased expression of SOX4 mRNA (PMID 27188386)
- [NOG protein co-treated with entinostat co-treated with dorsomorphin co-treated with 4-(5-benzo(1,3)dioxol-5-yl-4-pyridin-2-yl-1H-imidazol-2-yl)benzamide] results in decreased expression of SOX5 mRNA (PMID 27188386)
- [NOG protein co-treated with entinostat co-treated with dorsomorphin co-treated with 4-(5-benzo(1,3)dioxol-5-yl-4-pyridin-2-yl-1H-imidazol-2-yl)benzamide] results in decreased expression of SOX6 mRNA (PMID 27188386)
- [NOG protein co-treated with entinostat co-treated with dorsomorphin co-treated with 4-(5-benzo(1,3)dioxol-5-yl-4-pyridin-2-yl-1H-imidazol-2-yl)benzamide] results in decreased expression of SP8 mRNA (PMID 27188386)
- [NOG protein co-treated with entinostat co-treated with dorsomorphin co-treated with 4-(5-benzo(1,3)dioxol-5-yl-4-pyridin-2-yl-1H-imidazol-2-yl)benzamide] results in decreased expression of SPAG9 mRNA (PMID 27188386)
- [NOG protein co-treated with entinostat co-treated with dorsomorphin co-treated with 4-(5-benzo(1,3)dioxol-5-yl-4-pyridin-2-yl-1H-imidazol-2-yl)benzamide] results in decreased expression of SPON1 mRNA (PMID 27188386)
- [NOG protein co-treated with entinostat co-treated with dorsomorphin co-treated with 4-(5-benzo(1,3)dioxol-5-yl-4-pyridin-2-yl-1H-imidazol-2-yl)benzamide] results in decreased expression of SREK1IP1 mRNA (PMID 27188386)
- [NOG protein co-treated with entinostat co-treated with dorsomorphin co-treated with 4-(5-benzo(1,3)dioxol-5-yl-4-pyridin-2-yl-1H-imidazol-2-yl)benzamide] results in decreased expression of SSBP2 mRNA (PMID 27188386)
- [NOG protein co-treated with entinostat co-treated with dorsomorphin co-treated with 4-(5-benzo(1,3)dioxol-5-yl-4-pyridin-2-yl-1H-imidazol-2-yl)benzamide] results in decreased expression of ST6GAL2 mRNA (PMID 27188386)
- [NOG protein co-treated with entinostat co-treated with dorsomorphin co-treated with 4-(5-benzo(1,3)dioxol-5-yl-4-pyridin-2-yl-1H-imidazol-2-yl)benzamide] results in decreased expression of ST6GALNAC5 mRNA (PMID 27188386)
- [NOG protein co-treated with entinostat co-treated with dorsomorphin co-treated with 4-(5-benzo(1,3)dioxol-5-yl-4-pyridin-2-yl-1H-imidazol-2-yl)benzamide] results in decreased expression of ST8SIA2 mRNA (PMID 27188386)
- [NOG protein co-treated with entinostat co-treated with dorsomorphin co-treated with 4-(5-benzo(1,3)dioxol-5-yl-4-pyridin-2-yl-1H-imidazol-2-yl)benzamide] results in decreased expression of STK32A mRNA (PMID 27188386)
- [NOG protein co-treated with entinostat co-treated with dorsomorphin co-treated with 4-(5-benzo(1,3)dioxol-5-yl-4-pyridin-2-yl-1H-imidazol-2-yl)benzamide] results in decreased expression of STOX1 mRNA (PMID 27188386)
- [NOG protein co-treated with entinostat co-treated with dorsomorphin co-treated with 4-(5-benzo(1,3)dioxol-5-yl-4-pyridin-2-yl-1H-imidazol-2-yl)benzamide] results in decreased expression of STX17 mRNA (PMID 27188386)
- [NOG protein co-treated with entinostat co-treated with dorsomorphin co-treated with 4-(5-benzo(1,3)dioxol-5-yl-4-pyridin-2-yl-1H-imidazol-2-yl)benzamide] results in decreased expression of SULF1 mRNA (PMID 27188386)
- [NOG protein co-treated with entinostat co-treated with dorsomorphin co-treated with 4-(5-benzo(1,3)dioxol-5-yl-4-pyridin-2-yl-1H-imidazol-2-yl)benzamide] results in decreased expression of SYT11 mRNA (PMID 27188386)
- [NOG protein co-treated with entinostat co-treated with dorsomorphin co-treated with 4-(5-benzo(1,3)dioxol-5-yl-4-pyridin-2-yl-1H-imidazol-2-yl)benzamide] results in decreased expression of SYTL2 mRNA (PMID 27188386)
- [NOG protein co-treated with entinostat co-treated with dorsomorphin co-treated with 4-(5-benzo(1,3)dioxol-5-yl-4-pyridin-2-yl-1H-imidazol-2-yl)benzamide] results in decreased expression of TAGLN3 mRNA (PMID 27188386)
- [NOG protein co-treated with entinostat co-treated with dorsomorphin co-treated with 4-(5-benzo(1,3)dioxol-5-yl-4-pyridin-2-yl-1H-imidazol-2-yl)benzamide] results in decreased expression of TAGLN mRNA (PMID 27188386)
- [NOG protein co-treated with entinostat co-treated with dorsomorphin co-treated with 4-(5-benzo(1,3)dioxol-5-yl-4-pyridin-2-yl-1H-imidazol-2-yl)benzamide] results in decreased expression of TBC1D30 mRNA (PMID 27188386)
- [NOG protein co-treated with entinostat co-treated with dorsomorphin co-treated with 4-(5-benzo(1,3)dioxol-5-yl-4-pyridin-2-yl-1H-imidazol-2-yl)benzamide] results in decreased expression of TBC1D9 mRNA (PMID 27188386)
- [NOG protein co-treated with entinostat co-treated with dorsomorphin co-treated with 4-(5-benzo(1,3)dioxol-5-yl-4-pyridin-2-yl-1H-imidazol-2-yl)benzamide] results in decreased expression of TCAF1 mRNA (PMID 27188386)
- [NOG protein co-treated with entinostat co-treated with dorsomorphin co-treated with 4-(5-benzo(1,3)dioxol-5-yl-4-pyridin-2-yl-1H-imidazol-2-yl)benzamide] results in decreased expression of TCAIM mRNA (PMID 27188386)
- [NOG protein co-treated with entinostat co-treated with dorsomorphin co-treated with 4-(5-benzo(1,3)dioxol-5-yl-4-pyridin-2-yl-1H-imidazol-2-yl)benzamide] results in decreased expression of TFDP2 mRNA (PMID 27188386)
- [NOG protein co-treated with entinostat co-treated with dorsomorphin co-treated with 4-(5-benzo(1,3)dioxol-5-yl-4-pyridin-2-yl-1H-imidazol-2-yl)benzamide] results in decreased expression of THAP2 mRNA (PMID 27188386)
- [NOG protein co-treated with entinostat co-treated with dorsomorphin co-treated with 4-(5-benzo(1,3)dioxol-5-yl-4-pyridin-2-yl-1H-imidazol-2-yl)benzamide] results in decreased expression of TLE4 mRNA (PMID 27188386)
- [NOG protein co-treated with entinostat co-treated with dorsomorphin co-treated with 4-(5-benzo(1,3)dioxol-5-yl-4-pyridin-2-yl-1H-imidazol-2-yl)benzamide] results in decreased expression of TMED4 mRNA (PMID 27188386)
- [NOG protein co-treated with entinostat co-treated with dorsomorphin co-treated with 4-(5-benzo(1,3)dioxol-5-yl-4-pyridin-2-yl-1H-imidazol-2-yl)benzamide] results in decreased expression of TMEM106C mRNA (PMID 27188386)
- [NOG protein co-treated with entinostat co-treated with dorsomorphin co-treated with 4-(5-benzo(1,3)dioxol-5-yl-4-pyridin-2-yl-1H-imidazol-2-yl)benzamide] results in decreased expression of TMEM161B-DT mRNA (PMID 27188386)
- [NOG protein co-treated with entinostat co-treated with dorsomorphin co-treated with 4-(5-benzo(1,3)dioxol-5-yl-4-pyridin-2-yl-1H-imidazol-2-yl)benzamide] results in decreased expression of TMEM169 mRNA (PMID 27188386)
- [NOG protein co-treated with entinostat co-treated with dorsomorphin co-treated with 4-(5-benzo(1,3)dioxol-5-yl-4-pyridin-2-yl-1H-imidazol-2-yl)benzamide] results in decreased expression of TMEM170B mRNA (PMID 27188386)
- [NOG protein co-treated with entinostat co-treated with dorsomorphin co-treated with 4-(5-benzo(1,3)dioxol-5-yl-4-pyridin-2-yl-1H-imidazol-2-yl)benzamide] results in decreased expression of TMEM178A mRNA (PMID 27188386)
- [NOG protein co-treated with entinostat co-treated with dorsomorphin co-treated with 4-(5-benzo(1,3)dioxol-5-yl-4-pyridin-2-yl-1H-imidazol-2-yl)benzamide] results in decreased expression of TMEM182 mRNA (PMID 27188386)
- [NOG protein co-treated with entinostat co-treated with dorsomorphin co-treated with 4-(5-benzo(1,3)dioxol-5-yl-4-pyridin-2-yl-1H-imidazol-2-yl)benzamide] results in decreased expression of TMEM231 mRNA (PMID 27188386)
- [NOG protein co-treated with entinostat co-treated with dorsomorphin co-treated with 4-(5-benzo(1,3)dioxol-5-yl-4-pyridin-2-yl-1H-imidazol-2-yl)benzamide] results in decreased expression of TMEM74 mRNA (PMID 27188386)
- [NOG protein co-treated with entinostat co-treated with dorsomorphin co-treated with 4-(5-benzo(1,3)dioxol-5-yl-4-pyridin-2-yl-1H-imidazol-2-yl)benzamide] results in decreased expression of TMEM88 mRNA (PMID 27188386)
- [NOG protein co-treated with entinostat co-treated with dorsomorphin co-treated with 4-(5-benzo(1,3)dioxol-5-yl-4-pyridin-2-yl-1H-imidazol-2-yl)benzamide] results in decreased expression of TMEM8B mRNA (PMID 27188386)
- [NOG protein co-treated with entinostat co-treated with dorsomorphin co-treated with 4-(5-benzo(1,3)dioxol-5-yl-4-pyridin-2-yl-1H-imidazol-2-yl)benzamide] results in decreased expression of TMSB15A mRNA (PMID 27188386)
- [NOG protein co-treated with entinostat co-treated with dorsomorphin co-treated with 4-(5-benzo(1,3)dioxol-5-yl-4-pyridin-2-yl-1H-imidazol-2-yl)benzamide] results in decreased expression of TMTC1 mRNA (PMID 27188386)
- [NOG protein co-treated with entinostat co-treated with dorsomorphin co-treated with 4-(5-benzo(1,3)dioxol-5-yl-4-pyridin-2-yl-1H-imidazol-2-yl)benzamide] results in decreased expression of TMTC2 mRNA (PMID 27188386)
- [NOG protein co-treated with entinostat co-treated with dorsomorphin co-treated with 4-(5-benzo(1,3)dioxol-5-yl-4-pyridin-2-yl-1H-imidazol-2-yl)benzamide] results in decreased expression of TMTC4 mRNA (PMID 27188386)
- [NOG protein co-treated with entinostat co-treated with dorsomorphin co-treated with 4-(5-benzo(1,3)dioxol-5-yl-4-pyridin-2-yl-1H-imidazol-2-yl)benzamide] results in decreased expression of TMX3 mRNA (PMID 27188386)
- [NOG protein co-treated with entinostat co-treated with dorsomorphin co-treated with 4-(5-benzo(1,3)dioxol-5-yl-4-pyridin-2-yl-1H-imidazol-2-yl)benzamide] results in decreased expression of TNC mRNA (PMID 27188386)
- [NOG protein co-treated with entinostat co-treated with dorsomorphin co-treated with 4-(5-benzo(1,3)dioxol-5-yl-4-pyridin-2-yl-1H-imidazol-2-yl)benzamide] results in decreased expression of TOX3 mRNA (PMID 27188386)
- [NOG protein co-treated with entinostat co-treated with dorsomorphin co-treated with 4-(5-benzo(1,3)dioxol-5-yl-4-pyridin-2-yl-1H-imidazol-2-yl)benzamide] results in decreased expression of TPBG mRNA (PMID 27188386)
- [NOG protein co-treated with entinostat co-treated with dorsomorphin co-treated with 4-(5-benzo(1,3)dioxol-5-yl-4-pyridin-2-yl-1H-imidazol-2-yl)benzamide] results in decreased expression of TPCN2 mRNA (PMID 27188386)
- [NOG protein co-treated with entinostat co-treated with dorsomorphin co-treated with 4-(5-benzo(1,3)dioxol-5-yl-4-pyridin-2-yl-1H-imidazol-2-yl)benzamide] results in decreased expression of TPM1 mRNA (PMID 27188386)
- [NOG protein co-treated with entinostat co-treated with dorsomorphin co-treated with 4-(5-benzo(1,3)dioxol-5-yl-4-pyridin-2-yl-1H-imidazol-2-yl)benzamide] results in decreased expression of TPM2 mRNA (PMID 27188386)
- [NOG protein co-treated with entinostat co-treated with dorsomorphin co-treated with 4-(5-benzo(1,3)dioxol-5-yl-4-pyridin-2-yl-1H-imidazol-2-yl)benzamide] results in decreased expression of TPT1-AS1 mRNA (PMID 27188386)
- [NOG protein co-treated with entinostat co-treated with dorsomorphin co-treated with 4-(5-benzo(1,3)dioxol-5-yl-4-pyridin-2-yl-1H-imidazol-2-yl)benzamide] results in decreased expression of TRIB2 mRNA (PMID 27188386)
- [NOG protein co-treated with entinostat co-treated with dorsomorphin co-treated with 4-(5-benzo(1,3)dioxol-5-yl-4-pyridin-2-yl-1H-imidazol-2-yl)benzamide] results in decreased expression of TRIM52-AS1 mRNA (PMID 27188386)
- [NOG protein co-treated with entinostat co-treated with dorsomorphin co-treated with 4-(5-benzo(1,3)dioxol-5-yl-4-pyridin-2-yl-1H-imidazol-2-yl)benzamide] results in decreased expression of TRPM3 mRNA (PMID 27188386)
- [NOG protein co-treated with entinostat co-treated with dorsomorphin co-treated with 4-(5-benzo(1,3)dioxol-5-yl-4-pyridin-2-yl-1H-imidazol-2-yl)benzamide] results in decreased expression of TSHZ2 mRNA (PMID 27188386)
- [NOG protein co-treated with entinostat co-treated with dorsomorphin co-treated with 4-(5-benzo(1,3)dioxol-5-yl-4-pyridin-2-yl-1H-imidazol-2-yl)benzamide] results in decreased expression of TSPOAP1-AS1 mRNA (PMID 27188386)
- [NOG protein co-treated with entinostat co-treated with dorsomorphin co-treated with 4-(5-benzo(1,3)dioxol-5-yl-4-pyridin-2-yl-1H-imidazol-2-yl)benzamide] results in decreased expression of TXNIP mRNA (PMID 27188386)
- [NOG protein co-treated with entinostat co-treated with dorsomorphin co-treated with 4-(5-benzo(1,3)dioxol-5-yl-4-pyridin-2-yl-1H-imidazol-2-yl)benzamide] results in decreased expression of UACA mRNA (PMID 27188386)
- [NOG protein co-treated with entinostat co-treated with dorsomorphin co-treated with 4-(5-benzo(1,3)dioxol-5-yl-4-pyridin-2-yl-1H-imidazol-2-yl)benzamide] results in decreased expression of UBE2J1 mRNA (PMID 27188386)
- [NOG protein co-treated with entinostat co-treated with dorsomorphin co-treated with 4-(5-benzo(1,3)dioxol-5-yl-4-pyridin-2-yl-1H-imidazol-2-yl)benzamide] results in decreased expression of USP47 mRNA (PMID 27188386)
- [NOG protein co-treated with entinostat co-treated with dorsomorphin co-treated with 4-(5-benzo(1,3)dioxol-5-yl-4-pyridin-2-yl-1H-imidazol-2-yl)benzamide] results in decreased expression of VAPA mRNA (PMID 27188386)
- [NOG protein co-treated with entinostat co-treated with dorsomorphin co-treated with 4-(5-benzo(1,3)dioxol-5-yl-4-pyridin-2-yl-1H-imidazol-2-yl)benzamide] results in decreased expression of VASH1 mRNA (PMID 27188386)
- [NOG protein co-treated with entinostat co-treated with dorsomorphin co-treated with 4-(5-benzo(1,3)dioxol-5-yl-4-pyridin-2-yl-1H-imidazol-2-yl)benzamide] results in decreased expression of VCAM1 mRNA (PMID 27188386)
- [NOG protein co-treated with entinostat co-treated with dorsomorphin co-treated with 4-(5-benzo(1,3)dioxol-5-yl-4-pyridin-2-yl-1H-imidazol-2-yl)benzamide] results in decreased expression of WDFY3-AS2 mRNA (PMID 27188386)
- [NOG protein co-treated with entinostat co-treated with dorsomorphin co-treated with 4-(5-benzo(1,3)dioxol-5-yl-4-pyridin-2-yl-1H-imidazol-2-yl)benzamide] results in decreased expression of WDR27 mRNA (PMID 27188386)
- [NOG protein co-treated with entinostat co-treated with dorsomorphin co-treated with 4-(5-benzo(1,3)dioxol-5-yl-4-pyridin-2-yl-1H-imidazol-2-yl)benzamide] results in decreased expression of WNT5B mRNA (PMID 27188386)
- [NOG protein co-treated with entinostat co-treated with dorsomorphin co-treated with 4-(5-benzo(1,3)dioxol-5-yl-4-pyridin-2-yl-1H-imidazol-2-yl)benzamide] results in decreased expression of YPEL1 mRNA (PMID 27188386)
- [NOG protein co-treated with entinostat co-treated with dorsomorphin co-treated with 4-(5-benzo(1,3)dioxol-5-yl-4-pyridin-2-yl-1H-imidazol-2-yl)benzamide] results in decreased expression of YPEL2 mRNA (PMID 27188386)
- [NOG protein co-treated with entinostat co-treated with dorsomorphin co-treated with 4-(5-benzo(1,3)dioxol-5-yl-4-pyridin-2-yl-1H-imidazol-2-yl)benzamide] results in decreased expression of ZBTB10 mRNA (PMID 27188386)
- [NOG protein co-treated with entinostat co-treated with dorsomorphin co-treated with 4-(5-benzo(1,3)dioxol-5-yl-4-pyridin-2-yl-1H-imidazol-2-yl)benzamide] results in decreased expression of ZBTB16 mRNA (PMID 27188386)
- [NOG protein co-treated with entinostat co-treated with dorsomorphin co-treated with 4-(5-benzo(1,3)dioxol-5-yl-4-pyridin-2-yl-1H-imidazol-2-yl)benzamide] results in decreased expression of ZBTB20 mRNA (PMID 27188386)
- [NOG protein co-treated with entinostat co-treated with dorsomorphin co-treated with 4-(5-benzo(1,3)dioxol-5-yl-4-pyridin-2-yl-1H-imidazol-2-yl)benzamide] results in decreased expression of ZBTB26 mRNA (PMID 27188386)
- [NOG protein co-treated with entinostat co-treated with dorsomorphin co-treated with 4-(5-benzo(1,3)dioxol-5-yl-4-pyridin-2-yl-1H-imidazol-2-yl)benzamide] results in decreased expression of ZC3H12B mRNA (PMID 27188386)
- [NOG protein co-treated with entinostat co-treated with dorsomorphin co-treated with 4-(5-benzo(1,3)dioxol-5-yl-4-pyridin-2-yl-1H-imidazol-2-yl)benzamide] results in decreased expression of ZC3H12C mRNA (PMID 27188386)
- [NOG protein co-treated with entinostat co-treated with dorsomorphin co-treated with 4-(5-benzo(1,3)dioxol-5-yl-4-pyridin-2-yl-1H-imidazol-2-yl)benzamide] results in decreased expression of ZC3H6 mRNA (PMID 27188386)
- [NOG protein co-treated with entinostat co-treated with dorsomorphin co-treated with 4-(5-benzo(1,3)dioxol-5-yl-4-pyridin-2-yl-1H-imidazol-2-yl)benzamide] results in decreased expression of ZCCHC18 mRNA (PMID 27188386)
- [NOG protein co-treated with entinostat co-treated with dorsomorphin co-treated with 4-(5-benzo(1,3)dioxol-5-yl-4-pyridin-2-yl-1H-imidazol-2-yl)benzamide] results in decreased expression of ZDHHC21 mRNA (PMID 27188386)
- [NOG protein co-treated with entinostat co-treated with dorsomorphin co-treated with 4-(5-benzo(1,3)dioxol-5-yl-4-pyridin-2-yl-1H-imidazol-2-yl)benzamide] results in decreased expression of ZEB1 mRNA (PMID 27188386)
- [NOG protein co-treated with entinostat co-treated with dorsomorphin co-treated with 4-(5-benzo(1,3)dioxol-5-yl-4-pyridin-2-yl-1H-imidazol-2-yl)benzamide] results in decreased expression of ZFHX3 mRNA (PMID 27188386)
- [NOG protein co-treated with entinostat co-treated with dorsomorphin co-treated with 4-(5-benzo(1,3)dioxol-5-yl-4-pyridin-2-yl-1H-imidazol-2-yl)benzamide] results in decreased expression of ZFP14 mRNA (PMID 27188386)
- [NOG protein co-treated with entinostat co-treated with dorsomorphin co-treated with 4-(5-benzo(1,3)dioxol-5-yl-4-pyridin-2-yl-1H-imidazol-2-yl)benzamide] results in decreased expression of ZFP2 mRNA (PMID 27188386)
- [NOG protein co-treated with entinostat co-treated with dorsomorphin co-treated with 4-(5-benzo(1,3)dioxol-5-yl-4-pyridin-2-yl-1H-imidazol-2-yl)benzamide] results in decreased expression of ZFYVE16 mRNA (PMID 27188386)
- [NOG protein co-treated with entinostat co-treated with dorsomorphin co-treated with 4-(5-benzo(1,3)dioxol-5-yl-4-pyridin-2-yl-1H-imidazol-2-yl)benzamide] results in decreased expression of ZHX1 mRNA (PMID 27188386)
- [NOG protein co-treated with entinostat co-treated with dorsomorphin co-treated with 4-(5-benzo(1,3)dioxol-5-yl-4-pyridin-2-yl-1H-imidazol-2-yl)benzamide] results in decreased expression of ZIC1 mRNA (PMID 27188386)
- [NOG protein co-treated with entinostat co-treated with dorsomorphin co-treated with 4-(5-benzo(1,3)dioxol-5-yl-4-pyridin-2-yl-1H-imidazol-2-yl)benzamide] results in decreased expression of ZNF148 mRNA (PMID 27188386)
- [NOG protein co-treated with entinostat co-treated with dorsomorphin co-treated with 4-(5-benzo(1,3)dioxol-5-yl-4-pyridin-2-yl-1H-imidazol-2-yl)benzamide] results in decreased expression of ZNF197 mRNA (PMID 27188386)
- [NOG protein co-treated with entinostat co-treated with dorsomorphin co-treated with 4-(5-benzo(1,3)dioxol-5-yl-4-pyridin-2-yl-1H-imidazol-2-yl)benzamide] results in decreased expression of ZNF226 mRNA (PMID 27188386)
- [NOG protein co-treated with entinostat co-treated with dorsomorphin co-treated with 4-(5-benzo(1,3)dioxol-5-yl-4-pyridin-2-yl-1H-imidazol-2-yl)benzamide] results in decreased expression of ZNF280A mRNA (PMID 27188386)
- [NOG protein co-treated with entinostat co-treated with dorsomorphin co-treated with 4-(5-benzo(1,3)dioxol-5-yl-4-pyridin-2-yl-1H-imidazol-2-yl)benzamide] results in decreased expression of ZNF286A mRNA (PMID 27188386)
- [NOG protein co-treated with entinostat co-treated with dorsomorphin co-treated with 4-(5-benzo(1,3)dioxol-5-yl-4-pyridin-2-yl-1H-imidazol-2-yl)benzamide] results in decreased expression of ZNF287 mRNA (PMID 27188386)
- [NOG protein co-treated with entinostat co-treated with dorsomorphin co-treated with 4-(5-benzo(1,3)dioxol-5-yl-4-pyridin-2-yl-1H-imidazol-2-yl)benzamide] results in decreased expression of ZNF37BP mRNA (PMID 27188386)
- [NOG protein co-treated with entinostat co-treated with dorsomorphin co-treated with 4-(5-benzo(1,3)dioxol-5-yl-4-pyridin-2-yl-1H-imidazol-2-yl)benzamide] results in decreased expression of ZNF385B mRNA (PMID 27188386)
- [NOG protein co-treated with entinostat co-treated with dorsomorphin co-treated with 4-(5-benzo(1,3)dioxol-5-yl-4-pyridin-2-yl-1H-imidazol-2-yl)benzamide] results in decreased expression of ZNF385D mRNA (PMID 27188386)
- [NOG protein co-treated with entinostat co-treated with dorsomorphin co-treated with 4-(5-benzo(1,3)dioxol-5-yl-4-pyridin-2-yl-1H-imidazol-2-yl)benzamide] results in decreased expression of ZNF436-AS1 mRNA (PMID 27188386)
- [NOG protein co-treated with entinostat co-treated with dorsomorphin co-treated with 4-(5-benzo(1,3)dioxol-5-yl-4-pyridin-2-yl-1H-imidazol-2-yl)benzamide] results in decreased expression of ZNF436 mRNA (PMID 27188386)
- [NOG protein co-treated with entinostat co-treated with dorsomorphin co-treated with 4-(5-benzo(1,3)dioxol-5-yl-4-pyridin-2-yl-1H-imidazol-2-yl)benzamide] results in decreased expression of ZNF467 mRNA (PMID 27188386)
- [NOG protein co-treated with entinostat co-treated with dorsomorphin co-treated with 4-(5-benzo(1,3)dioxol-5-yl-4-pyridin-2-yl-1H-imidazol-2-yl)benzamide] results in decreased expression of ZNF503-AS2 mRNA (PMID 27188386)
- [NOG protein co-treated with entinostat co-treated with dorsomorphin co-treated with 4-(5-benzo(1,3)dioxol-5-yl-4-pyridin-2-yl-1H-imidazol-2-yl)benzamide] results in decreased expression of ZNF503 mRNA (PMID 27188386)
- [NOG protein co-treated with entinostat co-treated with dorsomorphin co-treated with 4-(5-benzo(1,3)dioxol-5-yl-4-pyridin-2-yl-1H-imidazol-2-yl)benzamide] results in decreased expression of ZNF519 mRNA (PMID 27188386)
- [NOG protein co-treated with entinostat co-treated with dorsomorphin co-treated with 4-(5-benzo(1,3)dioxol-5-yl-4-pyridin-2-yl-1H-imidazol-2-yl)benzamide] results in decreased expression of ZNF521 mRNA (PMID 27188386)
- [NOG protein co-treated with entinostat co-treated with dorsomorphin co-treated with 4-(5-benzo(1,3)dioxol-5-yl-4-pyridin-2-yl-1H-imidazol-2-yl)benzamide] results in decreased expression of ZNF664 mRNA (PMID 27188386)
- [NOG protein co-treated with entinostat co-treated with dorsomorphin co-treated with 4-(5-benzo(1,3)dioxol-5-yl-4-pyridin-2-yl-1H-imidazol-2-yl)benzamide] results in decreased expression of ZNF704 mRNA (PMID 27188386)
- [NOG protein co-treated with entinostat co-treated with dorsomorphin co-treated with 4-(5-benzo(1,3)dioxol-5-yl-4-pyridin-2-yl-1H-imidazol-2-yl)benzamide] results in decreased expression of ZNF763 mRNA (PMID 27188386)
- [NOG protein co-treated with entinostat co-treated with dorsomorphin co-treated with 4-(5-benzo(1,3)dioxol-5-yl-4-pyridin-2-yl-1H-imidazol-2-yl)benzamide] results in decreased expression of ZNF84 mRNA (PMID 27188386)
- [NOG protein co-treated with entinostat co-treated with dorsomorphin co-treated with 4-(5-benzo(1,3)dioxol-5-yl-4-pyridin-2-yl-1H-imidazol-2-yl)benzamide] results in decreased expression of ZNF862 mRNA (PMID 27188386)
- [NOG protein co-treated with entinostat co-treated with dorsomorphin co-treated with 4-(5-benzo(1,3)dioxol-5-yl-4-pyridin-2-yl-1H-imidazol-2-yl)benzamide] results in decreased expression of ZNF93 mRNA (PMID 27188386)
- [NOG protein co-treated with entinostat co-treated with dorsomorphin co-treated with 4-(5-benzo(1,3)dioxol-5-yl-4-pyridin-2-yl-1H-imidazol-2-yl)benzamide] results in decreased expression of ZSCAN16-AS1 mRNA (PMID 27188386)
- [NOG protein co-treated with entinostat co-treated with dorsomorphin co-treated with 4-(5-benzo(1,3)dioxol-5-yl-4-pyridin-2-yl-1H-imidazol-2-yl)benzamide] results in decreased expression of ZSWIM5 mRNA (PMID 27188386)
- [NOG protein co-treated with entinostat co-treated with dorsomorphin co-treated with 4-(5-benzo(1,3)dioxol-5-yl-4-pyridin-2-yl-1H-imidazol-2-yl)benzamide] results in increased expression of NOP16 mRNA (PMID 27188386)
- [NOG protein co-treated with entinostat co-treated with dorsomorphin co-treated with 4-(5-benzo(1,3)dioxol-5-yl-4-pyridin-2-yl-1H-imidazol-2-yl)benzamide] results in increased expression of NOS1 mRNA (PMID 27188386)
- [NOG protein co-treated with entinostat co-treated with dorsomorphin co-treated with 4-(5-benzo(1,3)dioxol-5-yl-4-pyridin-2-yl-1H-imidazol-2-yl)benzamide] results in increased expression of NPFFR2 mRNA (PMID 27188386)
- [NOG protein co-treated with entinostat co-treated with dorsomorphin co-treated with 4-(5-benzo(1,3)dioxol-5-yl-4-pyridin-2-yl-1H-imidazol-2-yl)benzamide] results in increased expression of NPTX1 mRNA (PMID 27188386)
- [NOG protein co-treated with entinostat co-treated with dorsomorphin co-treated with 4-(5-benzo(1,3)dioxol-5-yl-4-pyridin-2-yl-1H-imidazol-2-yl)benzamide] results in increased expression of NPTX2 mRNA (PMID 27188386)
- [NOG protein co-treated with entinostat co-treated with dorsomorphin co-treated with 4-(5-benzo(1,3)dioxol-5-yl-4-pyridin-2-yl-1H-imidazol-2-yl)benzamide] results in increased expression of NQO1 mRNA (PMID 27188386)
- [NOG protein co-treated with entinostat co-treated with dorsomorphin co-treated with 4-(5-benzo(1,3)dioxol-5-yl-4-pyridin-2-yl-1H-imidazol-2-yl)benzamide] results in increased expression of NQO2 mRNA (PMID 27188386)
- [NOG protein co-treated with entinostat co-treated with dorsomorphin co-treated with 4-(5-benzo(1,3)dioxol-5-yl-4-pyridin-2-yl-1H-imidazol-2-yl)benzamide] results in increased expression of NR3C1 mRNA (PMID 27188386)
